MNXR97483: Djenkolate transporter via ABC system

Reaction: L-djenkolic acid [side 1] + H(+) [side 1] + ADP [side 1] + phosphate [side 1] = L-djenkolic acid [side 2] + ATP [side 1] + H2O [side 1]
Mass and charge balanced. Transport between compartments.
Compounds:
- L-djenkolic acid (MNXM11409; chebi:6211), C7H14N2O4S2, charge 0, SMILES N[C@@H](CSCSC[C@H](N)C(=O)O)C(=O)O
- H(+) (MNXM1; mnx:PROTON), H, charge 1, SMILES [H+]
- ADP (MNXM40333; chebi:456216), C10H12N5O10P2, charge -3, SMILES NC1=NC=NC2=C1N=CN2[C@@H]1O[C@H](COP(=O)([O-])OP(=O)([O-])[O-])[C@@H](O)[C@H]1O
- phosphate (MNXM9; chebi:43474), HO4P, charge -2, SMILES [H]OP(=O)([O-])[O-]
- ATP (MNXM3; chebi:30616), C10H12N5O13P3, charge -4, SMILES NC1=NC=NC2=C1N=CN2[C@@H]1O[C@H](COP(=O)([O-])OP(=O)([O-])OP(=O)([O-])[O-])[C@@H](O)[C@H]1O
- H2O (WATER; mnx:WATER), H2O, charge 0, SMILES [H]O[H]
EC numbers: 7.4.2

The same reaction in each source database:
- BiGG DJENKabc (Djenkolate transporter via ABC system): ADP C10H12N5O10P2 [cytosol] + H+ [cytosol] + Phosphate [cytosol] + Djenkolate C7H14N2O4S2 [cytosol] = ATP C10H12N5O13P3 [cytosol] + H2O H2O [cytosol] + Djenkolate C7H14N2O4S2 [extracellular]
- MetaCyc TRANS-RXN0-508: ATP [inside] + L-djenkolate [outside] + H2O [inside] => ADP [inside] + L-djenkolate [inside] + phosphate [inside] + H+ [inside]
- ModelSEED rxn05548 (Djenkolate transporter via ABC system; DJENKabc): H2O [inside] + ATP [inside] + Djenkolate [outside] = ADP [inside] + Phosphate [inside] + H+ [inside] + Djenkolate [inside]
